zwittermicin A biosynthesis

Organisms with evidence: Bacillus cereus, Staphylococcus aureus subsp. aureus NCTC 8325, Pantoea agglomerans, Vibrio anguillarum serovar O2, Streptomyces sp. K01-0509, Escherichia coli IHE3034
Source: MetaCyc
The source copy stores no step order; order and directions below are inferred from shared metabolites.

Steps:
1. L-serine + ATP => O-phospho-L-serine + ADP + H+ (EC 2.7.1.225; RXN-19819)
   enzyme: L-serine kinase (ATP) [Bacillus cereus], encoded by sbnI (A0A164L5U2)
   enzyme: L-serine kinase [Staphylococcus aureus subsp. aureus NCTC 8325], encoded by sbnI (SAOUHSC_00083); cofactors: Mg2+
2. O-phospho-L-serine + L-glutamate => N-[(2S)-2-amino-2-carboxyethyl]-L-glutamate + phosphate (EC 2.5.1.140; RXN-18395)
   enzyme: N-(2-amino-2-carboxyethyl)-L-glutamate synthase [Pantoea agglomerans], encoded by ddaA (E2JA26)
   enzyme: N-(2-amino-2-carboxyethyl)-L-glutamate synthase [Bacillus cereus], encoded by zmaU (C0JRG0)
   enzyme: N-(2-amino-2-carboxyethyl)-L-glutamate synthase [Staphylococcus aureus subsp. aureus NCTC 8325], encoded by sbnA (SAOUHSC_00075); cofactors: pyridoxal 5'-phosphate; located in cytosol
3. N-[(2S)-2-amino-2-carboxyethyl]-L-glutamate + NAD+ + H2O => 2-oxoglutarate + L-2,3-diaminopropanoate + NADH + H+ (EC 1.5.1.51; RXN-18393)
   enzyme: N-[(2S)-2-amino-2-carboxyethyl]-L-glutamate dehydrogenase [Bacillus cereus], encoded by zmaV (Q2LCL4)
   enzyme: N-[(2S)-2-amino-2-carboxyethyl]-L-glutamate dehydrogenase [Pantoea agglomerans], encoded by ddaB (E2JA27)
   enzyme: N-[(2S)-2-amino-2-carboxyethyl]-L-glutamate dehydrogenase [Staphylococcus aureus subsp. aureus NCTC 8325], encoded by sbnB (SAOUHSC_00076); located in cytosol
4. L-2,3-diaminopropanoate + carbamoyl phosphate => β-ureidoalanine + phosphate + H+ (EC 2.1.3.-; RXN-16917)
   enzyme: (S)-2,3-diaminopropanoate carbamoyltransferase [Bacillus cereus], encoded by zmaT (C0JRF9)
5. a holo-[L-seryl-carrier protein] + L-serine + ATP => an L-seryl-[L-seryl-carrier protein] + AMP + diphosphate (EC 6.2.1.72; RXN-16906)
   enzyme: L-serine--[L-seryl-carrier protein] ligase [Vibrio anguillarum serovar O2], encoded by vabF (Q0E7C4)
   enzyme: L-serine--[seryl-carrier protein] ligase [Streptomyces sp. K01-0509], encoded by gdnB (K4JII4)
   enzyme: L-serine--[seryl-carrier protein] ligase [Bacillus cereus], encoded by zmaJ (Q7BQ71)
   enzyme: L-serine--[seryl-carrier protein] ligase [Escherichia coli IHE3034], encoded by clbH (Q0P7J8)
   follows step 12
6. an L-seryl-[L-seryl-carrier protein] + NAD+ => a 2-aminomalonyl semialdehyde-[L-seryl-carrier protein] + NADH + H+ (EC 1.1.1.-; RXN-16907)
   enzyme: L-seryl-[pcp] dehydrogenase [Bacillus cereus], encoded by zmaG (Q7BQ74)
   enzyme: L-seryl-[seryl-carrier protein] dehydrogenase [Streptomyces sp. K01-0509], encoded by gdnD (K4JH65)
7. a 2-aminomalonyl semialdehyde-[L-seryl-carrier protein] + H2O + FAD => an aminomalonyl-[L-seryl-carrier protein] + FADH2 (EC 1.2.98.-; RXN-16908)
   enzyme: 2-aminomalonyl semialdehyde-[seryl-carrier protein] hydroxylase [Streptomyces sp. K01-0509], encoded by gdnA (K4JV60)
   enzyme: 2-aminomalonyl semialdehyde-[pcp] hydroxylase [Bacillus cereus], encoded by zmaI (Q7BQ72); cofactors: FAD
8. a soluble [acyl-carrier protein] + 3-phospho-D-glyceroyl phosphate + H2O => a D-glyceryl-[acp] + 2 phosphate (EC 2.3.1.-; RXN-16914)
   enzyme: 1,3-bisphosphoglycerate:acyl-carrier protein glyceryltransferase [Bacillus cereus], encoded by zmaN (Q0GND7)
   follows step 12
9. a D-glyceryl-[acp] + NAD+ => a (2R)-2-hydroxy-3-oxopropanoyl-[acp] + NADH + H+ (EC 1.1.1.-; RXN-16915)
   enzyme: D-glyceryl-[acp] dehydrogenase [Bacillus cereus], encoded by zmaG (Q7BQ74)
10. a (2R)-2-hydroxy-3-oxopropanoyl-[acp] + FAD + H2O => a (2R)-2-hydroxymalonyl-[acp] + FADH2 (EC 1.2.98.-; RXN-16916)
   enzyme: 2-hydroxy-3-oxopropanoyl-[acp] monooxygenase [Bacillus cereus], encoded by zmaE (Q9XBU5)
11. proto-zwittermicin A-L-alanyl-[PKS] + L-leucine + L-methionine + oxygen + NADPH => proto-zwittermicin A + pyruvoyl-L-leucyl-L-methionine + NADP+ + 2 H2O + an [acp] domain within a polyketide synthase (EC 2.3.1.-; RXN-16941)
   enzyme: proto-zwittermicin A-L-alanine C-hydroxylase [Bacillus cereus], encoded by zmaL (Q7BQ69)
   follows step 12
12. a fatty acid + L-asparagine + L-serine + malonyl-CoA + an aminomalonyl-[L-seryl-carrier protein] + a (2R)-2-hydroxymalonyl-[acp] + β-ureidoalanine + L-alanine + oxygen + 8 NADPH + 12 H+ + an [acp] domain within a polyketide synthase => proto-zwittermicin A-L-alanyl-[PKS] + 2 CO2 + 8 NADP+ + 9 H2O + a holo-[L-seryl-carrier protein] + a soluble [acyl-carrier protein] + coenzyme A (EC 2.3.1.-; RXN-16919)
   enzyme: zwittermicin A polyketide synthase [Bacillus cereus], encoded by zmaO (C0JRF0) + zmaK (Q7BQ70) + zmaF (Q9XBU4) + zmaA (C0JRE5) + zmaB (C0JRE6) + zmaC (C0JRE7) + zmaQ (C0JRF2)
   follows step 4, 7, 10
13. proto-zwittermicin A + H2O => zwittermicin A + an acyl-D-asparagine (EC 3.4.11.-; RXN-16934)
   enzyme: proto-zwittermicin A hydrolase [Bacillus cereus], encoded by zmaM (C0JRE8)
   follows step 11

Genes (27): sbnI, ddaA, zmaU, sbnA, zmaV, ddaB, sbnB, zmaT, vabF, gdnB, zmaJ, clbH, zmaG, gdnD, gdnA, zmaI, zmaN, zmaE, zmaL, zmaO, zmaK, zmaF, zmaA, zmaB, zmaC, zmaQ, zmaM

Identifier: PWY-7694
Pathway class: Antibiotic Biosynthesis
Expected taxonomic range: Bacteria
